RHEA:84519: an alpha-L-Fuc-(1->2)-beta-D-Gal-(1->3)-beta-D-GlcNAc derivative + UDP-alpha-D-galactose = an alpha-D-Gal-(1->3)-[alpha-L-Fuc-(1->2)]-beta-D-Gal-(1->3)-beta-D-GlcNAc derivative + UDP + H(+)

Left side:
- an alpha-L-Fuc-(1->2)-beta-D-Gal-(1->3)-beta-D-GlcNAc derivative [α-L-fucosyl-(1→2)-β-D-galactosyl-(1→3)-N-acetyl-β-D-glucosaminide]: CHEBI:133509; formula C20H34NO15R, charge 0; SMILES *O[C@@H]1O[C@H](CO)[C@@H](O)[C@H](O[C@@H]2O[C@H](CO)[C@H](O)[C@H](O)[C@H]2O[C@@H]2O[C@@H](C)[C@@H](O)[C@@H](O)[C@@H]2O)[C@H]1NC(C)=O
- UDP-alpha-D-galactose [UDP-α-D-galactose(2−)]: CHEBI:66914; formula C15H22N2O17P2, charge -2; SMILES O=c1ccn([C@@H]2O[C@H](COP(=O)([O-])OP(=O)([O-])O[C@H]3O[C@H](CO)[C@H](O)[C@H](O)[C@H]3O)[C@@H](O)[C@H]2O)c(=O)[nH]1
Right side:
- an alpha-D-Gal-(1->3)-[alpha-L-Fuc-(1->2)]-beta-D-Gal-(1->3)-beta-D-GlcNAc derivative [α-D-Gal-(1→3)-[α-L-Fuc-(1→2)]-β-D-Gal-(1→3)-β-D-GlcNAc]: CHEBI:233966; formula C26H44NO20R, charge 0; SMILES *O[C@@H]1O[C@H](CO)[C@@H](O)[C@H](O[C@@H]2O[C@H](CO)[C@H](O)[C@H](O[C@H]3O[C@H](CO)[C@H](O)[C@H](O)[C@H]3O)[C@H]2O[C@@H]2O[C@@H](C)[C@@H](O)[C@@H](O)[C@@H]2O)[C@H]1NC(C)=O
- UDP [UDP(3−)]: CHEBI:58223; formula C9H11N2O12P2, charge -3; SMILES O=c1ccn([C@@H]2O[C@H](COP(=O)([O-])OP(=O)([O-])[O-])[C@@H](O)[C@H]2O)c(=O)[nH]1
- H(+) [hydron]: CHEBI:15378; formula H, charge 1; SMILES [H+]
Reaction SMILES (left to right): *O[C@@H]1O[C@H](CO)[C@@H](O)[C@H](O[C@@H]2O[C@H](CO)[C@H](O)[C@H](O)[C@H]2O[C@@H]2O[C@@H](C)[C@@H](O)[C@@H](O)[C@@H]2O)[C@H]1NC(C)=O.O=C1C=CN([C@@H]2O[C@H](COP(=O)([O-])OP(=O)([O-])O[C@H]3O[C@H](CO)[C@H](O)[C@H](O)[C@H]3O)[C@@H](O)[C@H]2O)C(=O)N1>>*O[C@@H]1O[C@H](CO)[C@@H](O)[C@H](O[C@@H]2O[C@H](CO)[C@H](O)[C@H](O[C@H]3O[C@H](CO)[C@H](O)[C@H](O)[C@H]3O)[C@H]2O[C@@H]2O[C@@H](C)[C@@H](O)[C@@H](O)[C@@H]2O)[C@H]1NC(C)=O.O=C1C=CN([C@@H]2O[C@H](COP(=O)([O-])OP(=O)([O-])[O-])[C@@H](O)[C@H]2O)C(=O)N1.[H+]
Status: approved, chemically balanced.
Gene Ontology function: GO:0004381 fucosylgalactoside 3-alpha-galactosyltransferase activity
Cross-references: MetaCyc RXN-18244
Comment: Citation (not indexed by PubMed): DOI: 10.1021/acscatal.6b02755 J Ye, X Liu, P Peng, W Yi, X Chen, F Wang, H Cao (2016) Diversity-oriented enzymatic modular assembly of ABO histo-blood group antigens. ACS Catalysis, 6, 12, 8140-8144
Specific form of: an alpha-L-fucosyl-(1->2)-beta-D-galactosyl derivative + UDP-alpha-D-galactose = an alpha-D-galactosyl-(1->3)-[alpha-L-fucosyl-(1->2)]-beta-D-galactosyl derivative + UDP + H(+) (RHEA:14349)

Enzymes curated in Swiss-Prot (1 proteins, 1 organisms):
- Homo sapiens (Human): ABO, Histo-blood group ABO system transferase (P16442; physiological direction left-to-right; experimental; PMID:16326711)

Literature: PMID:16326711
